# Lidocaine
KEGG drug group DG00196

## Class
- Cardiovascular agent
- DG01653  Antiarrhythmics
- DG01652  Class I antiarrhythmic agent
- DG01651  Class Ib antiarrhythmic agent
- Neuropsychiatric agent
- DG02030  Anesthetics
- DG01675  Local anesthetic
- DG01673  Amide type local anesthetic
- Metabolizing enzyme substrate
- DG01892  CYP1A2 substrate
- DG01633  CYP3A/CYP3A4 substrate
- DG02913  CYP3A4 substrate
- Unclassified
- DG03391  Anilide type local anesthetic

## Members
- D00358  Lidocaine (JP19/USP/INN)  <JP/US>
- D02086  Lidocaine hydrochloride (JAN/USP)  <JP/US>
- D08127  Lidocaine hydrochloride monohydrate  <JP/US>

## Comment
- ATC code: C01BB01 C05AD01 D04AB01 N01BB02 R02AD02 S01HA07 S02DA01
